Pathway figure: Proposed migration of VG2VD2 T cells to lungs or other epithelial compartments during infections
Paper: Adaptive immune response of Vγ2Vδ2 T cells: a new paradigm. Zheng W. Chen, et al. Trends Immunol. ;24(4):213-219. PMC2869283, F2
Automatic matches of the figure's words to Homo sapiens gene names (unchecked): CXCL10, CXCL9, CXCL11, CCR5, CCL15, CCL5, CXCR3

Caption: Proposed migration of Vγ2Vδ2 T cells to lungs or other epithelial compartments during infections. MIP-1α, MIP-1β and RANTES (ligands for CCR5) produced after infections in the pulmonary compartment might have a role in chemoattracting CCR5+ Vγ2Vδ2 T cells to the lung from the circulation or lymphoid tissues [–]. Because Vγ2Vδ2 T cells also express CXCR3, these cells are probably attracted by chemokines, such as MIG, IP-10 and I-TAC. The chemoattracting process and IL-12 might also involve the NKPR1a-mediated endothelia migration pathway [–]. It is also probable that chemokines produced in the blood by activated Vγ2Vδ2 T cells themselves or other immune cells initiate the transendothelial migration of these γδ T cells to the lung from the circulation during systemic infection or immune activation. Abbreviations: IL-12, interleukin-12; IP-10, interferon (IFN)-inducible protein 10; I-TAC, IFN-inducible T-cell α-chemoattractant; MIG, monokine induced by IFN-γ; MIP-1α, macrophage inflammatory protein-1α; NKRP1a, NK receptor protein 1a (CD161).
